LPS core biosynthesis in Stenotrophomonas maltophilia (strain K279a)

Class: Bacterial outer membrane biogenesis

Member: 3-deoxy-D-manno-octulosonic acid kinase, gene kdkA (Smlt1004), UniProt B2FR65, EC 2.7.1.166
  an alpha-Kdo-(2->6)-lipid IVA + ATP = a 4-O-phospho-alpha-Kdo-(2->6)-lipid IVA + ADP + H(+) [RHEA:74271]
  Location: Cell inner membrane; Peripheral membrane protein; Cytoplasmic side
  Function: Catalyzes the ATP-dependent phosphorylation of the 3-deoxy-D-manno-octulosonic acid (Kdo) residue in Kdo-lipid IV(A) at the 4-OH position.
  Evidence for the pathway: by sequence model
